Vitamin K Metabolic Process 1 (Mouse)
Organism: Mus musculus
Type: Gene Ontology causal activity model
Gene products: Ggcx, Vkorc1, Vkorc1l1

Activities:
1. vitamin-K-epoxide reductase (warfarin-sensitive) activity, enabled by Vkorc1 [mutant phenotype: PMID 23928358]
   hydron + 2,3-epoxymenatetrenone => menaquinone-4
   occurs in: endoplasmic reticulum lumen [PMID 23928358]
   part of: vitamin K metabolic process [PMID 23928358]
   provides input for step 3 (oxidoreductase activity)

2. vitamin-K-epoxide reductase (warfarin-sensitive) activity, enabled by Vkorc1l1 [genetic interaction: PMID 23928358]
   hydron + 2,3-epoxymenatetrenone => menaquinone-4
   occurs in: endoplasmic reticulum membrane [PMID 23928358]
   part of: vitamin K metabolic process [PMID 23928358]
   provides input for step 3 (oxidoreductase activity)

3. oxidoreductase activity
   output: Reduced Vitamin K
   part of: vitamin K metabolic process [PMID 19492146]
   provides input for step 4 (Ggcx gamma-glutamyl carboxylase activity)

4. gamma-glutamyl carboxylase activity, enabled by Ggcx [mutant phenotype: PMID 17327402]
   part of: vitamin K metabolic process [PMID 37171959]
   primary output: 2,3-epoxymenatetrenone